Oxidative phosphorylation in Tetraodon nigroviridis (Spotted green pufferfish) (Chelonodon nigroviridis)

Class: Energy metabolism

Member: Cytochrome c oxidase subunit 1, gene mt-co1, UniProt Q4JQI5, EC 7.1.1.9
  4 Fe(II)-[cytochrome c] + O2 + 8 H(+)(in) => 4 Fe(III)-[cytochrome c] + 2 H2O + 4 H(+)(out) [RHEA:11436]
  Cofactors: heme, Cu cation
  Location: Mitochondrion inner membrane; Multi-pass membrane protein
  Evidence for the pathway: by similarity
